MNXR102625: Protoheme exchange

Reaction: heme b [side 1] = heme b [side 2]
Mass and charge balanced. Transport between compartments.
Compounds:
- heme b (MNXM249; chebi:60344), C34H30FeN4O4, charge -2, SMILES C=CC1=C(C)C2=CC3=C(C=C)C(C)=C4C=C5C(C)=C(CCC(=O)[O-])C6=[N+]5[Fe-2]5(N7C(=CC1=[N+]25)C(C)=C(CCC(=O)[O-])C7=C6)N43

The same reaction in each source database:
- BiGG EX_pheme_e (Protoheme exchange): Protoheme C34H30FeN4O4 [model boundary] = Protoheme C34H30FeN4O4 [extracellular]
- BiGG PHEMEt (Heme transport): Protoheme C34H30FeN4O4 [cytosol] = Protoheme C34H30FeN4O4 [extracellular]
- BiGG PHEMEth (Protoheme transport (chloroplast)): Protoheme C34H30FeN4O4 [cytosol] = Protoheme C34H30FeN4O4 [chloroplast]
- BiGG PHEMEtiex (Protoheme transport irreversible out via diffusion (periplasm to extracellular)): Protoheme C34H30FeN4O4 [extracellular] = Protoheme C34H30FeN4O4 [periplasm]
- BiGG PHEMEtm (Protoheme transport (mitochondria)): Protoheme C34H30FeN4O4 [cytosol] = Protoheme C34H30FeN4O4 [mitochondrion]
- Rhea 75443: heme b(in) = heme b(out)
